Data on one enzyme class from the literature (BRENDA) (part 2 of 5)
Reaction: 2-deoxy-D-ribosyl-base1 + base2 = 2-deoxy-D-ribosyl-base2 + base1
Specific activity in Lactobacillus leichmannii: 36.8 µmol/min/mg (DRTase II, reaction with thymidine + adenine) [Becker 1996]; 42.9 µmol/min/mg (DRTase I, reaction with deoxyinosine and adenine) [Becker 1996]; 0.01 µmol/min/mg (wild-type, with 2',3'-dideoxyguanosine and thymine as substrates) [Kaminski 2008a]; 0.01 µmol/min/mg (wild-type, with 2',3'-dideoxyinosine and adenine as substrates) [Kaminski 2008a]; 0.01 µmol/min/mg (wild-type, with 2',3'didehydro-2',3'-dideoxythymidine and adenine as substrates) [Kaminski 2008a]; 0.01 µmol/min/mg (wild-type, with 2'-deoxycytidine and hypoxanthine as substrates) [Kaminski 2008a]; 0.017 µmol/min/mg (wild-type, with 2',3'-dideoxythymidine and adenine as substrates) [Kaminski 2008a]; 0.04 µmol/min/mg (mutant G9S, with 2',3'-dideoxyinosine and adenine as substrates) [Kaminski 2008a]; 0.04 µmol/min/mg (wild-type, with 2',3'-dideoxycytidine and hypoxanthine as substrates) [Kaminski 2008a]; 0.056 µmol/min/mg (wild-type, with 2',3'-dideoxyuridine and cytosine as substrates) [Kaminski 2008a]; 0.2 µmol/min/mg (mutant G9S, with 2',3'didehydro-2',3'-dideoxythymidine and adenine as substrates) [Kaminski 2008a]; 0.25 µmol/min/mg (mutant G9S, with 3'-dideoxythymidine and adenine as substrates) [Kaminski 2008a]; 0.4 µmol/min/mg (mutant G9S, with 2',3'-dideoxyguanosine and thymine as substrates) [Kaminski 2008a]; 0.47 µmol/min/mg (mutant G9S, with 2'-deoxyinosine and adenine as substrates) [Kaminski 2008a]; 0.8 µmol/min/mg (mutant G9S, with 2',3'-dideoxycytidine and hypoxanthine as substrates) [Kaminski 2008a]; 1.04 µmol/min/mg (mutant G9S, with 2'-deoxythymidine and adenine as substrates) [Kaminski 2008a]; 1.1 µmol/min/mg (mutant G9S, with 2'-deoxyguanosine and thymine) [Kaminski 2008a]; 1.25 µmol/min/mg (mutant G9S, with 2'-deoxycytidine and hypoxanthine as substrates) [Kaminski 2008a]; 1.3 µmol/min/mg (mutant G9S, with 2',3'-dideoxyuridine and cytosine as substrates) [Kaminski 2008a]; 3.1 µmol/min/mg (mutant G9S, with 2'-deoxyuridine and cytosine as substrates) [Kaminski 2008a]; 3.6 µmol/min/mg (wild-type, with 2'-deoxyinosine and adenine as substrates) [Kaminski 2008a]; 5.2 µmol/min/mg (wild-type, with 2'-deoxyguanosine and thymine) [Kaminski 2008a]; 6 µmol/min/mg (mutant G9S, with 2',3'-dideoxycytidine and adenine as substrates) [Kaminski 2008a]; 11.9 µmol/min/mg (wild-type, with 2'-deoxythymidine and adenine as substrates) [Kaminski 2008a]; 27.1 µmol/min/mg (mutant G9S, with 2'-deoxycytidine and adenine as substrates) [Kaminski 2008a]
Specific activity in Lactobacillus leichmannii: 29 µmol/min/mg (wild-type, with 2',3'-dideoxycytidine and adenine as substrates) [Kaminski 2008a]; 42.5 µmol/min/mg (wild-type, with 2'-deoxyuridine and cytosine as substrates) [Kaminski 2008a]; 173 µmol/min/mg (wild-type, with 2'-deoxycytidine and adenine as substrates) [Kaminski 2008a]
Function in Lactobacillus leichmannii: reaction mechanism of nucleoside 2'-deoxyribosyltransferases, a free-energy landscape supports an oxocarbenium ion as the reaction intermediate. Structure-function analysis of wild-type and mutant enzymes using enzyme crystal structures (PDB IDs 1F8X and 1F8Y), QM/MM MD simulations, overview [Del Arco 2019b]
Variants in Lactobacillus leichmannii: E98A (catalytically inactive mutant) [Porter 1995]; G9C (can not improve 2',3'-dideoxyribose transfer reaction, kcat is diminished as compared to wild-type) [Kaminski 2008a]; G9S (mutation allows conversion of the nucleoside 2'deoxyribosyltransferase activity to a nucleoside 2',3'-dideoxy- or 2',3'-didehydro,2',3'-dideoxyribosyltransferase activity, kcat is diminished as compared to wild-type) [Kaminski 2008a]; G9T (Ser remains a better substituent for Gly-9 than Thr, kcat is diminished as compared to wild-type) [Kaminski 2008a]; G9W (can not improve 2',3'-dideoxyribose transfer reaction, kcat is diminished as compared to wild-type) [Kaminski 2008a]; G9S (a single amino-acid substitution allows the conversion of the nucleoside 2'-deoxyribosyltransferase activity to a nucleoside 2',3'-dideoxy- or 2'3'-didehydro, 2',3'-dideoxyribosyltransferase activity) [Kaminski 2008b]; E98D (site-directed mutagenesis, molecular docking study) [Del Arco 2019b]; M125Nle (site-directed mutagenesis, molecular docking study) [Del Arco 2019b]; Y7A (site-directed mutagenesis, molecular docking study) [Del Arco 2019b]; L59Q (the mutant shows 1.7fold (at 40°C) and 4.4fold (at 50°C) higher 2'-fluoro-2'-deoxyuridine to 2'-fluoro-2'-deoxyadenosine conversions compared to the wild type enzyme, respectively) [Yoo 2022]
Subunits in Lactobacillus leichmannii: x * 18000, SDS-PAGE [Cook 1990]; hexamer (6 * 18000, DRTase II, SDS-PAGE) [Becker 1996]; hexamer (6 * 20000, DRTAse I) [Becker 1996]; x * 20000, SDS-PAGE [Yoo 2022]
Molecular weight in Lactobacillus leichmannii: 18000 Da (x * 18000, SDS-PAGE) [Cook 1990]; 110000 Da (gel filtration) [Cook 1990]; 18000 Da (6 * 18000, DRTase II, SDS-PAGE) [Becker 1996]; 20000 Da (6 * 20000, DRTAse I) [Becker 1996]; 110000 Da (DRTase II, non-denaturing PAGE) [Becker 1996]; 120000 Da (DRTase I, nondenaturing PAGE) [Becker 1996]; 18080 Da (native enzyme, mass spectrometry) [Kaminski 2008a]; 18110 Da (mutant, mass spectrometry) [Kaminski 2008a]
Temperature optimum in Lactobacillus leichmannii: 45 °C (DRTase I) [Becker 1996]; 55 °C (DRTase II) [Becker 1996]
Temperature range in Lactobacillus leichmannii: 37-50 °C (from 37 to 50°C, the enzyme shows relatively high conversion rates. At 60°C, there is a low conversion rate of the wild type enzyme) [Yoo 2022]
Thermal stability in Lactobacillus leichmannii: 40-60 °C (the enzyme activity remains stable for 20 h at 40-60°C. After 20 h at 70°C, the enzyme shows about 3% residual activity) [Yoo 2022]
Stability in Lactobacillus leichmannii: crystals are stable to X-rays for at least 5 days [Cook 1990]
Crystal structure in Lactobacillus leichmannii: analysis of the crystal structures with PDB IDs 1F8X and 1F8Y [Del Arco 2019b]
Cloning in Lactobacillus leichmannii: expression of the catalytically inactive mutant E98A in Escherichia coli [Porter 1995]; expressed in Escherichia coli BL21(DE3) cells [Yoo 2022]
Purification in Lactobacillus leichmannii: DRTase I and DRTAse II [Becker 1996]; Ni-NTA agarose column chromatography [Yoo 2022]
kcat/KM Value [1/(mM*s)] in Lactobacillus leichmannii: 0.0000714 (mutant enzyme, at pH 5.8 and 40°C) [Yoo 2022]; 0.0000717 (wild type enzyme, at pH 5.8 and 40°C) [Yoo 2022]
Natural substrates and products in Trypanosoma brucei brucei: 2-deoxy-D-ribosyl-base1 + base2 -> 2-deoxy-D-ribosyl-base2 + base1 [Del Arco 2019a, Perez 2018]
Substrates and products in Trypanosoma brucei brucei: 2'-deoxyguanosine + 2,6-diaminopurine -> 2,6-diaminopurine-2'deoxyriboside + guanine [Del Arco 2019a, Perez 2018]; 2'-deoxyguanosine + 2-chloroadenine -> 2-chloro-2'-deoxyadenosine + guanine [Del Arco 2019a, Perez 2018]; 2'-deoxyguanosine + 2-fluoroadenine -> 2-fluoro-2'-deoxyadenosine + guanine [Del Arco 2019a, Perez 2018]; 2'-deoxyguanosine + 6-chloropurine -> 6-chloropurine-2'-deoxyriboside + guanine [Del Arco 2019a, Perez 2018]; 2'-deoxyguanosine + 6-mercaptopurine -> 6-mercaptopurine-2'-deoxyriboside + guanine [Del Arco 2019a, Perez 2018]; 2'-deoxyguanosine + 6-methoxyguanine -> 6-methoxy-2'-deoxyguanosine + guanine [Del Arco 2019a, Perez 2018]; 2'-deoxyguanosine + 6-methylpurine -> 6-methylpurine-2'-deoxyriboside + guanine [Del Arco 2019a, Perez 2018]; 2'-deoxyguanosine + adenine -> 2'-deoxyadenosine + guanine [Del Arco 2019a, Perez 2018]; 2'-deoxyguanosine + benzimidazole -> benzimidazole 2'-deoxyriboside + guanine [Del Arco 2019a, Perez 2018]; 2'-deoxyguanosine + hypoxanthine -> 2'-deoxyinosine + guanine [Del Arco 2019a, Perez 2018]; 2'-deoxyinosine + adenine -> 2'-deoxyadenosine + hypoxanthine [Del Arco 2019a, Perez 2018]; inosine + adenine -> adenosine + hypoxanthine (cf. EC 2.4.2.5) [Del Arco 2019a]; no activity with xanthine, 7-deazaxanthine, and 7-deazahypoxanthine, substrate specificity, overview. No significant preference exists between 6-aminopurines and 6-oxopurines as base acceptors. Binding structures of inosine within the active site of wild-type TbPDT and TbPDTY5F [Del Arco 2019a]; 2',3'-dideoxyadenosine + 2,6-diaminopurine -> 2,6-diaminopurine-2',3'-dideoxyriboside + adenine [Perez 2018]; 2',3'-dideoxyadenosine + 2-fluoroadenine -> 2-fluoro-2',3'-dideoxyadenosine + adenine [Perez 2018]; 2',3'-dideoxyadenosine + 6-chloropurine -> 6-chloropurine-2',3'-dideoxyriboside + adenine [Perez 2018]; 2',3'-dideoxyadenosine + 6-mercaptopurine -> 6-mercaptopurine-2',3'-dideoxyriboside + adenine (low activity) [Perez 2018]; 2',3'-dideoxyadenosine + 6-methoxyguanine -> 6-methoxy-2',3'-dideoxyguanosine + adenine [Perez 2018]; 2',3'-dideoxyadenosine + 6-methylpurine -> 6-methylpurine-2',3'-dideoxyriboside + adenine (low activity) [Perez 2018]; 2',3'-dideoxyinosine + 2,6-diaminopurine -> 2,6-diaminopurine-2',3'dideoxyriboside + inosine [Perez 2018]; 2',3'-dideoxyinosine + 6-chloropurine -> 6-chloropurine-2',3'-dideoxyriboside + inosine (low activity) [Perez 2018]; 2',3'-dideoxyinosine + 6-mercaptopurine -> 6-mercaptopurine-2',3'-dideoxyriboside + inosine (low activity) [Perez 2018]
Substrates and products in Trypanosoma brucei brucei: 2',3'-dideoxyinosine + 6-methoxyguanine -> 6-methoxy-2',3'-dideoxyguanosine + inosine (low activity) [Perez 2018]; 2',3'-dideoxyinosine + 6-methylpurine -> 6-methylpurine-2',3'-dideoxyriboside + inosine (low activity) [Perez 2018]; 2'-deoxyadenosine + guanine -> 2'-deoxyguanosine + adenine [Perez 2018]; 2'-deoxyadenosine + hypoxanthine -> 2'-deoxyinosine + adenine [Perez 2018]; 2'-deoxyinosine + guanine -> 2'-deoxyguanosine + hypoxanthine [Perez 2018]; 2-fluoro-2'-deoxyinosine + 2,6-diaminopurine -> 2,6-diaminopurine 2'-deoxyriboside + 2-fluoroinosine [Perez 2018]; 2-fluoro-2'-deoxyinosine + 2-chloroadenine -> 2-chloro-2'-deoxyadenosine + 2-fluoroinosine [Perez 2018]; 2-fluoro-2'-deoxyinosine + 2-fluoroadenine -> 2-fluoro-2'-deoxyadenosine + 2-fluoroinosine [Perez 2018]; 2-fluoro-2'-deoxyinosine + 6-chloropurine -> 6-chloropurine 2'-deoxyriboside + 2-fluoroinosine (low activity) [Perez 2018]; 2-fluoro-2'-deoxyinosine + 6-mercaptopurine -> 6-mercaptopurine 2'-deoxyriboside + 2-fluoroinosine [Perez 2018]; 2-fluoro-2'-deoxyinosine + 6-methoxyguanine -> 6-methoxyguanine 2'-deoxyriboside + 2-fluoroinosine [Perez 2018]; 2-fluoro-2'-deoxyinosine + 6-methylpurine -> 6-methylpurine 2'-deoxyriboside + 2-fluoroinosine (low activity) [Perez 2018]; 2-fluoro-2'-deoxyinosine + adenine -> 2'-deoxyadenosine + 2-fluoroinosine [Perez 2018]; 2-fluoro-2'-deoxyinosine + guanine -> 2'-deoxyguanosine + 2-fluoroinosine [Perez 2018]; 9-beta-D-arabinofuranosyl adenine + 2,6-diaminopurine -> 9-beta-D-arabinofuranosyl 2,6-diaminopurine + adenine [Perez 2018]; 9-beta-D-arabinofuranosyl adenine + 2-chloroadenine -> 9-beta-D-arabinofuranosyl 2-chloroadenine + adenine [Perez 2018]; 9-beta-D-arabinofuranosyl adenine + 2-fluoroadenine -> 9-beta-D-arabinofuranosyl 2-fluoroadenine + adenine [Perez 2018]; 9-beta-D-arabinofuranosyl adenine + 6-chloropurine -> 9-beta-D-arabinofuranosyl 6-chloropurine + adenine [Perez 2018]; 9-beta-D-arabinofuranosyl adenine + 6-methoxyguanine -> 9-beta-D-arabinofuranosyl 6-methoxyguanine + adenine [Perez 2018]; 9-beta-D-arabinofuranosyl adenine + 6-methylpurine -> 9-beta-D-arabinofuranosyl 6-methylpurine + adenine [Perez 2018]; 9-beta-D-arabinofuranosyl adenine + guanine -> 9-beta-D-arabinofuranosyl guanine + adenine [Perez 2018]; 9-beta-D-arabinofuranosyl adenine + hypoxanthine -> 9-beta-D-arabinofuranosyl hypoxanthine + adenine [Perez 2018]; 9-beta-D-arabinofuranosyl guanine + 2,6-diaminopurine -> 9-beta-D-arabinofuranosyl 2,6-diaminopurine + guanine [Perez 2018]
Substrates and products in Trypanosoma brucei brucei: 9-beta-D-arabinofuranosyl guanine + 2-chloroadenine -> 9-beta-D-arabinofuranosyl 2-chloroadenine + guanine [Perez 2018]; 9-beta-D-arabinofuranosyl guanine + 2-fluoroadenine -> 9-beta-D-arabinofuranosyl 2-fluoroadenine + guanine [Perez 2018]; 9-beta-D-arabinofuranosyl guanine + 6-chloropurine -> 9-beta-D-arabinofuranosyl 6-chloropurine + guanine (low activity) [Perez 2018]; 9-beta-D-arabinofuranosyl guanine + 6-mercaptopurine -> 9-beta-D-arabinofuranosyl 6-mercaptopurine + guanine [Perez 2018]; 9-beta-D-arabinofuranosyl guanine + 6-methoxyguanine -> 9-beta-D-arabinofuranosyl 6-methoxyguanine + guanine [Perez 2018]; 9-beta-D-arabinofuranosyl guanine + 6-methylpurine -> 9-beta-D-arabinofuranosyl 6-methylpurine + guanine [Perez 2018]; 9-beta-D-arabinofuranosyl guanine + adenine -> 9-beta-D-arabinofuranosyl adenine + guanine [Perez 2018]; 9-beta-D-arabinofuranosyl guanine + hypoxanthine -> 9-beta-D-arabinofuranosyl hypoxanthine + guanine [Perez 2018]; no activity with theophylline, and with 2',3'-dideoxyadenosine/2-chloroadenine, or 2',3'-dideoxyinosine/2-fluoroadenine, or 9-beta-D-arabinofuranosyl adenine/6-mercaptopurine [Perez 2018]
KM in Trypanosoma brucei brucei: Michaelis-Menten kinetics [Perez 2018]; 0.2 mM for 2'-deoxyinosine (pH 6.0, 50°C, recombinant wild-type enzyme, transglycosylation, with adenine) [Perez 2018]; 0.7 mM for 2'-deoxyinosine (pH 6.0, 50°C, recombinant wild-type enzyme, nucleobase release) [Perez 2018]; 1.2 mM for 2'-deoxyinosine (pH 6.0, 50°C, recombinant mutant V11A, transglycosylation, with adenine) [Perez 2018]; 1.8 mM for adenine (pH 6.0, 50°C, recombinant wild-type enzyme, transglycosylation, with 2'-deoxyinosine) [Perez 2018]; 2 mM for 2'-deoxyinosine (pH 6.0, 50°C, recombinant mutant V11S, transglycosylation, with adenine) [Perez 2018]; 2.9 mM for adenine (pH 6.0, 50°C, recombinant mutant V11A, transglycosylation, with 2'-deoxyinosine) [Perez 2018]; 2.9 mM for adenine (pH 6.0, 50°C, recombinant mutant V11S, transglycosylation, with 2'-deoxyinosine) [Perez 2018]; 5.1 mM for 2'-deoxyinosine (pH 6.0, 50°C, recombinant mutant V11A, nucleobase release) [Perez 2018]; 6.8 mM for 2'-deoxyinosine (pH 6.0, 50°C, recombinant mutant V11S, nucleobase release) [Perez 2018]
kcat in Trypanosoma brucei brucei: 6.4 s-1 for 2'-deoxyinosine (pH 6.0, 50°C, recombinant wild-type enzyme, transglycosylation, with adenine) [Perez 2018]; 7.9 s-1 for 2'-deoxyinosine (pH 6.0, 50°C, recombinant wild-type enzyme, nucleobase release) [Perez 2018]; 10.2 s-1 for adenine (pH 6.0, 50°C, recombinant wild-type enzyme, transglycosylation, with 2'-deoxyinosine) [Perez 2018]; 14.3 s-1 for 2'-deoxyinosine (pH 6.0, 50°C, recombinant mutant V11A, transglycosylation, with adenine) [Perez 2018]; 17 s-1 for 2'-deoxyinosine (pH 6.0, 50°C, recombinant mutant V11S, transglycosylation, with adenine) [Perez 2018]; 23.4 s-1 for adenine (pH 6.0, 50°C, recombinant mutant V11A, transglycosylation, with 2'-deoxyinosine) [Perez 2018]; 23.8 s-1 for adenine (pH 6.0, 50°C, recombinant mutant V11S, transglycosylation, with 2'-deoxyinosine) [Perez 2018]; 39.6 s-1 for 2'-deoxyinosine (pH 6.0, 50°C, recombinant mutant V11A, nucleobase release) [Perez 2018]; 40.7 s-1 for 2'-deoxyinosine (pH 6.0, 50°C, recombinant mutant V11S, nucleobase release) [Perez 2018]
kcat/KM in Trypanosoma brucei brucei: 5.67 mM-1 s-1 for adenine (pH 6.0, 50°C, recombinant wild-type enzyme, transglycosylation, with 2'-deoxyinosine) [Perez 2018]; 5.99 mM-1 s-1 for 2'-deoxyinosine (pH 6.0, 50°C, recombinant mutant V11S, nucleobase release) [Perez 2018]; 7.77 mM-1 s-1 for 2'-deoxyinosine (pH 6.0, 50°C, recombinant mutant V11A, nucleobase release) [Perez 2018]; 8.07 mM-1 s-1 for adenine (pH 6.0, 50°C, recombinant mutant V11A, transglycosylation, with 2'-deoxyinosine) [Perez 2018]; 8.21 mM-1 s-1 for adenine (pH 6.0, 50°C, recombinant mutant V11S, transglycosylation, with 2'-deoxyinosine) [Perez 2018]; 8.5 mM-1 s-1 for 2'-deoxyinosine (pH 6.0, 50°C, recombinant mutant V11S, transglycosylation, with adenine) [Perez 2018]; 11.29 mM-1 s-1 for 2'-deoxyinosine (pH 6.0, 50°C, recombinant wild-type enzyme, nucleobase release) [Perez 2018]; 11.92 mM-1 s-1 for 2'-deoxyinosine (pH 6.0, 50°C, recombinant mutant V11A, transglycosylation, with adenine) [Perez 2018]; 32 mM-1 s-1 for 2'-deoxyinosine (pH 6.0, 50°C, recombinant wild-type enzyme, transglycosylation, with adenine) [Perez 2018]
Specific activity in Trypanosoma brucei brucei: 0.1 µmol/min/mg (below, recombinant mutant Y5F/N53D with substrates inosine and adenine, pH 4.0, 50°C) [Del Arco 2019a]; 0.1 µmol/min/mg (below, recombinant wild-type enzyme with substrates inosine and adenine, pH 4.0, 50°C) [Del Arco 2019a]; 0.2 µmol/min/mg (recombinant mutant N53D with substrates inosine and adenine, pH 6.0, 50°C) [Del Arco 2019a]; 0.5 µmol/min/mg (recombinant mutant Y5F with substrates inosine and adenine, pH 4.0, 50°C) [Del Arco 2019a]; 0.9 µmol/min/mg (recombinant wild-type enzyme with substrates inosine and adenine, pH 6.0, 50°C) [Del Arco 2019a]; 1.6 µmol/min/mg (recombinant mutant Y5F/N53D with substrates inosine and adenine, pH 6.0, 50°C) [Del Arco 2019a]; 2.7 µmol/min/mg (recombinant mutant Y5F with substrates inosine and adenine, pH 6.0, 50°C) [Del Arco 2019a]; 7.3 µmol/min/mg (recombinant mutant Y5F/N53D with substrates 2'-deoxyinosine and adenine, pH 6.0, 50°C) [Del Arco 2019a]; 11 µmol/min/mg (recombinant mutant N53D with substrates 2'-deoxyinosine and adenine, pH 6.0, 50°C) [Del Arco 2019a]; 11.1 µmol/min/mg (recombinant mutant Y5F/N53D with substrates 2'-deoxyinosine and adenine, pH 4.0, 50°C) [Del Arco 2019a]; 11.3 µmol/min/mg (recombinant mutant Y5F with substrates 2'-deoxyinosine and adenine, pH 6.0, 50°C) [Del Arco 2019a]; 12.3 µmol/min/mg (recombinant mutant Y5F with substrates 2'-deoxyinosine and adenine, pH 4.0, 50°C) [Del Arco 2019a]; 38.5 µmol/min/mg (recombinant wild-type enzyme with substrates 2'-deoxyinosine and adenine, pH 6.0, 50°C) [Del Arco 2019a]; 47.5 µmol/min/mg (recombinant mutant N53D with substrates 2'-deoxyinosine and adenine, pH 4.0, 50°C) [Del Arco 2019a]; 47.5 µmol/min/mg (recombinant wild-type enzyme with substrates 2'-deoxyinosine and adenine, pH 4.0, 50°C) [Del Arco 2019a]; 9.5 µmol/min/mg (purified recombinant wild-type enzyme, pH 6.0, 50°C, substrates 2'-deoxyadenosine and hypoxanthine) [Perez 2018]; 10.5 µmol/min/mg (purified recombinant wild-type enzyme, pH 6.0, 50°C, substrates 2'-deoxyadenosine and guanine) [Perez 2018]; 11 µmol/min/mg (purified recombinant wild-type enzyme, pH 6.0, 50°C, substrates 2'-deoxyinosine and guanine) [Perez 2018]; 21.4 µmol/min/mg (purified recombinant wild-type enzyme, pH 6.0, 50°C, substrates 2'-deoxyguanosine and adenine) [Perez 2018]; 38.5 µmol/min/mg (purified recombinant wild-type enzyme, pH 6.0, 50°C, substrates 2'-deoxyinosine and adenine) [Perez 2018]; 39 µmol/min/mg (purified recombinant wild-type enzyme, pH 6.0, 50°C, substrates 2'-deoxyguanosine and hypoxanthine) [Perez 2018]
Specific activity in Trypanosoma brucei brucei: 50.3 µmol/min/mg (purified recombinant mutant V11A, pH 6.0, 50°C, substrates 2'-deoxyguanosine and adenine) [Perez 2018]; 59.9 µmol/min/mg (purified recombinant mutant V11S, pH 6.0, 50°C, substrates 2'-deoxyguanosine and adenine) [Perez 2018]; 84.7 µmol/min/mg (purified recombinant mutant V11A, pH 6.0, 50°C, substrates 2'-deoxyinosine and adenine) [Perez 2018]; 90.7 µmol/min/mg (purified recombinant mutant V11S, pH 6.0, 50°C, substrates 2'-deoxyinosine and adenine) [Perez 2018]
Function in Trypanosoma brucei brucei: molecular dynamics simulations. TbPDT is a homodimer which displays the typical 2'-deoxyribose binding site motif made up of two acidic residues from one subunit (Asp76 and Glu82) and one polar residue from the characteristic NLM motif in the neighboring monomer (Asn126#). The 5'-hydroxyl group of the incoming 2'-deoxynucleoside hydrogen bonds to the carboxylate of Asp76 and is hydrogen bonded by the carboxamide of Asn126#. The nucleophilic attack on C1' of the sugar is effected by the sidechain carboxylate of Glu82, which is held in position by hydrogen bonds donated by the phenol group of Tyr5 and the 3'-hydroxyl of the sugar. In the near-attack conformation one of the lone pairs of the M128# sulfur is poised to interact with the developing positive charge on the oxocarbenium ion of the transition state. The purine ring is sandwiched between the hydrophobic side chains of Val11 and Phe12, on one side, and those of Ile49 and Leu127# on the other side, whereas the nucleobase's N-3 atom is recognized by the carboxamide nitrogen of Asn53 [Perez 2018]
Variants in Trypanosoma brucei brucei: N53D (site-directed mutagenesis, the mutant shows no ribosyltransferase activity and reduced activity compared to the wild-type enzyme) [Del Arco 2019a]; Y5F (site-directed mutagenesis, the deoxyribose/ribose selectivity ratio improves about tenfold compared to wild-type if Tyr5 is replaced with a phenylalanine, the mutant shows reduced activity compared to the wild-type enzyme) [Del Arco 2019a]; Y5F/N53D (site-directed mutagenesis, the mutant shows reduced activity compared to the wild-type enzyme) [Del Arco 2019a]; the structure-guided replacement of Val11 with either Ala or Ser results in variants with 2.8fold greater activity. TbPDT is covalently immobilized on glutaraldehyde-activated magnetic microspheres. MTbPDT3 is selected as the best derivative (4200 IU/g, activity recovery of 22%), and can be easily recaptured and recycled for over 25 reactions with negligible loss of activity. TbPDT is immobilized onto magnetic microspheres, which are physically characterized by scanning electron microscopy and dynamic light scattering [Perez 2018]; V11A (site-directed mutagenesis, the mutant shows increased activity with 2'-deoxyinosine and adenine compared to wild-type enzyme) [Perez 2018]; V11S (site-directed mutagenesis, the mutant shows increased activity with 2'-deoxyinosine and adenine compared to wild-type enzyme) [Perez 2018]
Subunits in Trypanosoma brucei brucei: homodimer (2 * 19000, recombinant enzyme, SDS-PAGE) [Del Arco 2019a]; homodimer (2 * 19000, recombinant enzyme, SDS-PAGE, 2 * 19090, sequence calculation) [Perez 2018]; in general, a higher oligomerization state for NDTs is not essential for catalysis and/or stabilization of the active conformation. Binding energy analysis of the TbPDT dimer interface, overview [Perez 2018]
Molecular weight in Trypanosoma brucei brucei: 39070 Da (recombinant homodimeric enzyme, analytical centrifugation) [Perez 2018]
pH optimum in Trypanosoma brucei brucei: 6.5 [Del Arco 2019a]; 6 (recombinant enzyme) [Perez 2018]
pH range in Trypanosoma brucei brucei: 4-10 (and below, activity range, recombinant enzyme, profile overview) [Perez 2018]
Temperature optimum in Trypanosoma brucei brucei: 50 °C [Del Arco 2019a]; 55 °C (recombinant enzyme) [Perez 2018]
Temperature range in Trypanosoma brucei brucei: 30-80 °C (activity range, recombinant enzyme, profile overview) [Perez 2018]
Thermal stability in Trypanosoma brucei brucei: 69 °C (TbPDTY5F variant is a homodimer that shows a remarkably high melting temperature of 69°C) [Del Arco 2019a]
Storage in Trypanosoma brucei brucei: -20°C, purified recombinant His-tagged enzyme, 180 days, about 23% activity remaining [Perez 2018]; -80°C, purified recombinant His-tagged enzyme, 180 days, about 23% activity remaining [Perez 2018]; 4°C, purified recombinant His-tagged enzyme, 180 days, 85% activity remaining [Perez 2018]
Cloning in Trypanosoma brucei brucei: gene pdt, recombinant expression of His-tagged enzyme in Escherichia coli strain BL21(DE3) [Del Arco 2019a]; gene pdt, recombinant expression of N-terminally His6-tagged enzyme in Escherichia coli strain BL21(DE3) [Perez 2018]
Purification in Trypanosoma brucei brucei: recombinant His-tagged enzyme from Escherichia coli strain BL21(DE3) by nickel affinity chromatography [Del Arco 2019a]
Application in Trypanosoma brucei brucei: synthesis (TbPDT is proficient in the biosynthesis of numerous therapeutic nucleosides, including didanosine, vidarabine, cladribine, fludarabine, and nelarabine. TbPDT has good potential as an industrial biocatalyst for the synthesis of a wide range of therapeutic nucleosides through an efficient and environmentally friendly methodology) [Perez 2018]
Substrates and products in Limosilactobacillus fermentum: 2',3'-dideoxycytidine + adenine -> 2',3'-dideoxyadenosine + cytosine [Kaminski 2008a, Kaminski 2008b]; 2',3'-dideoxycytidine + hypoxanthine -> 2',3'-dideoxyinosine + cytosine [Kaminski 2008a, Kaminski 2008b]; 2',3'-dideoxyguanosine + thymine -> 2',3'-dideoxythymidine + guanine [Kaminski 2008a]; 2',3'-dideoxyinosine + adenine -> 2',3'-dideoxyadenosine + hypoxanthine [Kaminski 2008a]; 2',3'-dideoxythymidine + adenine -> 2',3'-dideoxyadenosine + thymine [Kaminski 2008a, Kaminski 2008b]; 2',3'-dideoxyuridine + cytosine -> 2',3'-dideoxycytidine + uracil [Kaminski 2008a]; 2',3'didehydro-2',3'-dideoxythymidine + adenine -> 2',3'didehydro-2',3'-dideoxyadenosine + thymine [Kaminski 2008a, Kaminski 2008b]; 2'-deoxycytidine + adenine -> 2'-deoxyadenosine + cytosine [Kaminski 2008a, Kaminski 2008b]; 2'-deoxycytidine + hypoxanthine -> 2'-deoxyinosine + cytosine [Kaminski 2008a]; 2'-deoxyguanosine + thymine -> 2'-deoxythymidine + guanine [Kaminski 2008a]; 2'-deoxyinosine + adenine -> 2'-deoxyadenosine + hypoxanthine [Kaminski 2008a]; 2'-deoxythymidine + adenine -> 2'-deoxyadenosine + thymine [Kaminski 2008a, Kaminski 2008b]; 2'-deoxyuridine + cytosine -> 2'-deoxycytidine + uracil [Kaminski 2008a]; 2',3'-dideoxyadenosine + cytosine -> 2',3'-dideoxycytidine + adenine [Kaminski 2008b]; 2',3'-dideoxyadenosine + thymine -> 2',3'-dideoxythymidine + adenine [Kaminski 2008b]; 2',3'-dideoxycytidine + thymine -> 2',3'-dideoxythymidine + cytosine [Kaminski 2008b]; 2'-deoxyadenosine + cytosine -> 2'-deoxycytidine + adenine [Kaminski 2008b]; 2'-deoxyadenosine + thymine -> 2'-deoxythymidine + adenine [Kaminski 2008b]; 2'-deoxycytidine + thymine -> 2'-deoxythymidine + cytosine [Kaminski 2008b]; thymidine + adenine -> 2'-deoxyadenosine + thymine [Lin 2011]; 2'-deoxycytidine + adenosine -> 2'-deoxyadenosine + cytosine [Ye 2014]; the enzyme glycosylates N2,3-ethenoguanine (8,9-dihydro-9-oxoimidazo[2,1-b]purine) at N7 and N1 with somewhat less selectivity for N7 [Ye 2014]
KM in Limosilactobacillus fermentum: 0.3 mM for 2'-deoxycytidine (wild-type) [Kaminski 2008a]; 0.38 mM for 2',3'-dideoxycytidine (wild-type) [Kaminski 2008a]; 0.39 mM for 2'-deoxycytidine (mutant A15T) [Kaminski 2008a]; 0.8 mM for 2',3'-dideoxycytidine (mutant A15T) [Kaminski 2008a]
kcat in Limosilactobacillus fermentum: 0.047 s-1 for 2',3'-dideoxycytidine (wild-type) [Kaminski 2008a]; 5.36 s-1 for 2'-deoxycytidine (mutant A15T) [Kaminski 2008a]; 10.4 s-1 for 2',3'-dideoxycytidine (mutant A15T) [Kaminski 2008a]; 45.1 s-1 for 2'-deoxycytidine (wild-type) [Kaminski 2008a]
kcat/KM in Limosilactobacillus fermentum: 0.12 mM-1 s-1 for 2',3'-dideoxycytidine (wild-type) [Kaminski 2008a]; 13 mM-1 s-1 for 2',3'-dideoxycytidine (mutant A15T) [Kaminski 2008a]; 14 mM-1 s-1 for 2'-deoxycytidine (mutant A15T) [Kaminski 2008a]; 150 mM-1 s-1 for 2'-deoxycytidine (wild-type) [Kaminski 2008a]
Specific activity in Limosilactobacillus fermentum: 0.01 µmol/min/mg (wild-type, with 2',3'-dideoxyguanosine and thymine as substrates) [Kaminski 2008a]; 0.01 µmol/min/mg (wild-type, with 2',3'-dideoxyinosine and adenine as substrates) [Kaminski 2008a]; 0.02 µmol/min/mg (mutant G9S, with 2'-deoxyinosine and adenine as substrates) [Kaminski 2008a]; 0.03 µmol/min/mg (wild-type, with 2',3'-dideoxythymidine and adenine as substrates) [Kaminski 2008a]; 0.036 µmol/min/mg (wild-type, with 2',3'didehydro-2',3'-dideoxythymidine and adenine as substrates) [Kaminski 2008a]; 0.05 µmol/min/mg (wild-type, with 2',3'-dideoxycytidine and hypoxanthine as substrates) [Kaminski 2008a]; 0.06 µmol/min/mg (mutant G9S, with 2',3'-dideoxyinosine and adenine as substrates) [Kaminski 2008a]; 0.06 µmol/min/mg (wild-type, with 2'-deoxycytidine and hypoxanthine as substrates) [Kaminski 2008a]; 0.19 µmol/min/mg (wild-type, with 2',3'-dideoxyuridine and cytosine as substrates) [Kaminski 2008a]; 0.5 µmol/min/mg (mutant G9S, with 3'-dideoxythymidine and adenine as substrates) [Kaminski 2008a]; 0.57 µmol/min/mg (mutant G9S, with 2'-deoxyguanosine and thymine) [Kaminski 2008a]; 0.6 µmol/min/mg (mutant G9S, with 2',3'-dideoxyguanosine and thymine as substrates) [Kaminski 2008a]; 1.08 µmol/min/mg (wild-type, with 2'-deoxyinosine and adenine as substrates) [Kaminski 2008a]; 1.29 µmol/min/mg (mutant G9S, with 2',3'-dideoxycytidine and adenine as substrates) [Kaminski 2008a]; 1.6 µmol/min/mg (mutant G9S, with 2',3'-dideoxyuridine and cytosine as substrates) [Kaminski 2008a]; 1.9 µmol/min/mg (mutant G9S, with 2'-deoxythymidine and adenine as substrates) [Kaminski 2008a]; 4.95 µmol/min/mg (wild-type, with 2'-deoxyguanosine and thymine) [Kaminski 2008a]; 6.8 µmol/min/mg (mutant G9S, with 2',3'-dideoxycytidine and hypoxanthine as substrates) [Kaminski 2008a]; 6.9 µmol/min/mg (wild-type, with 2',3'-dideoxycytidine and adenine as substrates) [Kaminski 2008a]; 7.1 µmol/min/mg (mutant G9S, with 2'-deoxycytidine and hypoxanthine as substrates) [Kaminski 2008a]; 9.28 µmol/min/mg (mutant G9S, with 2',3'didehydro-2',3'-dideoxythymidine and adenine as substrates) [Kaminski 2008a]; 9.3 µmol/min/mg (mutant G9S, with 2'-deoxycytidine and adenine as substrates) [Kaminski 2008a]; 12.7 µmol/min/mg (mutant G9S, with 2'-deoxyuridine and cytosine as substrates) [Kaminski 2008a]; 20.1 µmol/min/mg (wild-type, with 2'-deoxythymidine and adenine as substrates) [Kaminski 2008a]; 40.2 µmol/min/mg (wild-type, with 2'-deoxyuridine and cytosine as substrates) [Kaminski 2008a]
Specific activity in Limosilactobacillus fermentum: 83.7 µmol/min/mg (wild-type, with 2'-deoxycytidine and adenine as substrates) [Kaminski 2008a]; 0.01 µmol/min/mg (wild-type, 2',3'-dideoxyadenosine and thymine as substrates) [Kaminski 2008b]; 0.01 µmol/min/mg (wild-type, 2',3'-dideoxycytidine and thymine as substrates) [Kaminski 2008b]; 0.03 µmol/min/mg (wild-type, 2',3'-dideoxyadenosine and cytosine as substrates) [Kaminski 2008b]; 0.03 µmol/min/mg (wild-type, 2,3'-dideoxythymidine and adenine as substrates) [Kaminski 2008b]; 0.036 µmol/min/mg (wild-type, 2',3'didehydro-2',3'-dideoxythymidine and adenine as substrates) [Kaminski 2008b]; 0.05 µmol/min/mg (wild-type, 2',3'-dideoxycytidine and hypoxanthine as substrates) [Kaminski 2008b]; 0.06 µmol/min/mg (wild-type, 2',3'-dideoxycytidine and adenine as substrates) [Kaminski 2008b]; 0.42 µmol/min/mg (mutant A15T, 2',3'-dideoxyadenosine and thymine as substrates) [Kaminski 2008b]; 0.46 µmol/min/mg (mutant A15T, 2'-deoxyadenosine and thymine as substrates) [Kaminski 2008b]; 0.5 µmol/min/mg (mutant A15T, 2,3'-dideoxythymidine and adenine as substrates) [Kaminski 2008b]; 1.1 µmol/min/mg (mutant A15T, 2'-deoxyadenosine and cytosine as substrates) [Kaminski 2008b]; 1.29 µmol/min/mg (mutant A15T, 2'-deoxycytidine and hypoxanthine as substrates) [Kaminski 2008b]; 1.35 µmol/min/mg (mutant A15T, 2',3'-dideoxyadenosine and cytosine as substrates) [Kaminski 2008b]; 1.47 µmol/min/mg (mutant A15T, 2',3'-dideoxycytidine and thymine as substrates) [Kaminski 2008b]; 1.9 µmol/min/mg (mutant A15T, 2'-deoxythymidine and adenine as substrates) [Kaminski 2008b]; 6.8 µmol/min/mg (mutant A15T, 2',3'-dideoxycytidine and hypoxanthine as substrates) [Kaminski 2008b]; 6.9 µmol/min/mg (wild-type, 2'-deoxycytidine and hypoxanthine as substrates) [Kaminski 2008b]; 7.1 µmol/min/mg (mutant A15T, 2',3'-dideoxycytidine and adenine as substrates) [Kaminski 2008b]; 7.11 µmol/min/mg (mutant A15T, 2'-deoxycytidine and thymine as substrates) [Kaminski 2008b]; 8.4 µmol/min/mg (wild-type, 2'-deoxyadenosine and thymine as substrates) [Kaminski 2008b]; 9.28 µmol/min/mg (mutant A15T, 2',3'didehydro-2',3'-dideoxythymidine and adenine as substrates) [Kaminski 2008b]; 9.3 µmol/min/mg (mutant A15T, 2'-deoxycytidine and adenine as substrates) [Kaminski 2008b]; 20.1 µmol/min/mg (wild-type, 2'-deoxythymidine and adenine as substrates) [Kaminski 2008b]; 32 µmol/min/mg (wild-type, 2'-deoxycytidine and thymine as substrates) [Kaminski 2008b]; 33.2 µmol/min/mg (wild-type, 2'-deoxyadenosine and cytosine as substrates) [Kaminski 2008b]
Specific activity in Limosilactobacillus fermentum: 83.7 µmol/min/mg (wild-type, 2'-deoxycytidine and adenine as substrates) [Kaminski 2008b]
Localisation in Limosilactobacillus fermentum: cell wall (attached to cell wall surface, enzyme can be released into the culture broth) [Lin 2011]; cytoplasm [Lin 2011]

Enzyme: EC 2.4.2.6: nucleoside deoxyribosyltransferase.
Names used in Lactobacillus leichmannii: DRTase I (strictly specific for transfer between purine bases) [Becker 1996]; DRTase II (catalyzes the transfer of the deoxyribosyl moiety between purines or pyrimidines as well as from a purine to a pyrimidine) [Becker 1996]; NTD [Kaminski 2008a, Kaminski 2008b]; nucleoside 2'-deoxyribosyltransferase [Kaminski 2008a, Kaminski 2008b, Fresco-Taboada 2013, Vichier-Guerre 2016, Del Arco 2019b]; NDT [Fresco-Taboada 2013, Vichier-Guerre 2016, Del Arco 2019b, Yoo 2022]; NDT-II [Vichier-Guerre 2016]; nucleoside N-deoxyribosyltransferase [Vichier-Guerre 2016]; LlNDT [Del Arco 2019b]; DRTase II [Yoo 2022]; nucleoside deoxyribosyltransferase [Yoo 2022]
Protein in Trypanosoma brucei brucei: Tb05.30H13.400;Tb927.5.1360 (Q57VC7) [Del Arco 2019a, Perez 2018]
Names used in Trypanosoma brucei brucei: nucleoside 2'-deoxyribosyltransferase [Del Arco 2019a, Perez 2018]; Tb927.5.1360 (locus name) [Del Arco 2019a, Perez 2018]; TbPDT [Del Arco 2019a, Perez 2018]; PDT [Perez 2018]; purine nucleoside 2'-deoxyribosyltransferase [Perez 2018]
Protein in Limosilactobacillus fermentum: ntd (Q6YNI5) [Kaminski 2008a, Kaminski 2008b]; studied in [Lin 2011, Ye 2014]

References:
[Cook 1990] Cook, W.J.; Short, S.A.; Ealick, S.E. Crystallization and preliminary X-ray investigation of recombinant Lactobacillus leichmannii nucleoside deoxyribosyltransferase (1990), J. Biol. Chem., 265, 2682-2683.
[Becker 1996] Becker, J.; Brendel, M. Rapid purification and characterization of two distinct N-deoxyribosyltransferases of Lactobacillus leichmannii (1996), Biol. Chem. Hoppe-Seyler, 377, 357-362.
[Porter 1995] Porter, D.J.T.; Short, S.A. Nucleoside 2-deoxyribosyltransferase. Pre-steady-state kinetic analysis of native enzyme and mutant enzyme with an alanyl residue replacing Glu-98 (1995), J. Biol. Chem., 270, 15557-15562.
[Kaminski 2008a] Kaminski, P.A.; Dacher, P.; Dugue, L.; Pochet, S. In vivo reshaping the catalytic site of nucleoside 2-deoxyribosyltransferase for dideoxy- and didehydronucleosides via a single amino acid substitution (2008), J. Biol. Chem., 283, 20053-20059.
[Kaminski 2008b] Kaminski, P.A.; Dugue, L.; Pochet, S. Expanding substrate specificity of nucleoside 2-deoxyribosyltransferase (2008), Nucleic Acids Symp. Ser., 52, 495-496.
[Lin 2011] Lin, Y.; Zhang, W.; Zhu, F.; Su, J.; Fang, D.; Yang, Y.; Zhang, G.; Xie, L.; Zhang, R.; Wang, H. Subcellular localization of N-deoxyribosyltransferase in Lactobacillus fermentum: cell surface association of an intracellular nucleotide metabolic enzyme (2011), FEMS Microbiol. Lett., 323, 132-141.
[Fresco-Taboada 2013] Fresco-Taboada, A.; de la Mata, I.; Arroyo, M.; Fernandez-Lucas, J. New insights on nucleoside 2'-deoxyribosyltransferases: a versatile biocatalyst for one-pot one-step synthesis of nucleoside analogs (2013), Appl. Microbiol. Biotechnol., 97, 3773-3785.
[Vichier-Guerre 2016] Vichier-Guerre, S.; Dugue, L.; Bonhomme, F.; Pochet, S. Expedient and generic synthesis of imidazole nucleosides by enzymatic transglycosylation (2016), Org. Biomol. Chem., 14, 3638-3653.
[Ye 2014] Ye, W.; Paul, D.; Gao, L.; Seckute, J.; Sangaiah, R.; Jayaraj, K.; Zhang, Z.; Kaminski, P.A.; Ealick, S.E.; Gold, A.; Ball, L.M. Ethenoguanines undergo glycosylation by nucleoside 2'-deoxyribosyltransferases at non-natural sites (2014), PLoS ONE, 9, e115082.
[Del Arco 2019a] Del Arco, J.; Mills, A.; Gago, F.; Fernandez-Lucas, J. Structure-guided tuning of a selectivity switch towards ribonucleosides in Trypanosoma brucei purine nucleoside 2-deoxyribosyltransferase (2019), ChemBioChem, 20, 2996-3000 .
[Perez 2018] Perez, E.; Sanchez-Murcia, P.; Jordaan, J.; Blanco, M.; Mancheno, J.; Gago, F.; Fernandez-Lucas, J. Enzymatic synthesis of therapeutic nucleosides using a highly versatile purine nucleoside 2'-deoxyribosyltransferase from Trypanosoma brucei (2018), ChemCatChem, 10, 4406-4416 .
[Del Arco 2019b] Del Arco, J.; Perona, A.; Gonzalez, L.; Fernandez-Lucas, J.; Gago, F.; Sanchez-Murcia, P.A. Reaction mechanism of nucleoside 2-deoxyribosyltransferases free-energy landscape supports an oxocarbenium ion as the reaction intermediate (2019), Org. Biomol. Chem., 17, 7891-7899 .
[Yoo 2022] Yoo, Y.J.; Choi, K.H.; Kim, B.K.; Choi, S.S.; Kim, E.S. Isolation and characterization of engineered nucleoside deoxyribosyltransferase with enhanced activity toward 2'-fluoro-2'-deoxynucleoside (2022), J. Microbiol. Biotechnol., 32, 1041-1046.